Transport [m, mm] in Saccharomyces cerevisiae S288C
Subsystem of yeast-GEM, a genome-scale metabolic model of Saccharomyces cerevisiae S288C, version 9.1.1. It holds 6 reactions and 3 genes.

reaction | equation | compartment | EC | gene rule | PMID
H+ transport, mitochondrion-mitochondrial membrane | H+ [mitochondrion] <=> H+ [mitochondrial membrane] | several | - | - | -
glycerol 3-phosphate transport, mitochondrion-mitochondrial membrane | glycerol 3-phosphate [mitochondrion] <=> glycerol 3-phosphate [mitochondrial membrane] | several | - | - | -
CMP transport, mitochondrion-mitochondrial membrane | CMP [mitochondrion] <=> CMP [mitochondrial membrane] | several | - | RIM2 [YBR192W] | -
CTP transport, mitochondrion-mitochondrial membrane | CTP [mitochondrion] <=> CTP [mitochondrial membrane] | several | - | RIM2 [YBR192W] | -
phosphate transport, mitochondrion-mitochondrial membrane | phosphate [mitochondrion] <=> phosphate [mitochondrial membrane] | several | - | PIC2 [YER053C] or MIR1 [YJR077C] | -
diphosphate transport, mitochondrion-mitochondrial membrane | diphosphate [mitochondrion] <=> diphosphate [mitochondrial membrane] | several | - | - | -